Candidate Homo sapiens genes, from OCR of the figure and alias matching: ACTRT1, ACTG1, VCL, POTEF, LASP1, RHOA, HYAL2

Caption: Proteins co-associated with hyaluronidase (HYAL)-2 have roles in actin organization and contraction function. A: Functional protein–protein association networks of proteins identified from HYAL2 co-immunoprecipitation and mass spectrometry. Protein web was created using the STRING online database version 10.5. B: Kyoto Encyclopedia of Genes and Genomes (KEGG) functional pathway of actin cytoskeleton organization. Depth of green indicates strength of HYAL2–protein association, as determined by tandem mass spectrometry peptide identification (where darker green indicates stronger evidence of association). Previously demonstrated HYAL2 associations are highlighted by stars. Pathway map was generated using KEGG Mapper version 2.8 prior to adaption. ACTB, β-actin; ACTG, γ-actin; ACTN, α-actinin; ACTRT1, actin-related protein T1; ACTT, ACT-toxin biosynthesis protein; ETV5, ETS variant transcription factor 5 [also known as Ets-related protein (ERM)]; SLC2A4 regulator, guanine–nucleotide exchange factor (also known as GEF); LASP, LIM and SH3 domain protein; mDia, mammalian diaphanous-related formin; MLC1, modulator of VRAC current 1 [also known as membrane protein (MLC)]; MYLK, myosin light chain kinase (also known as MLCK); MLCP, myosin light-chain phosphatase; MYH9, myosin heavy chain 9 (also known as MNNCHIIA); NHE, Na+/H+ exchanger; PAK, p21-activated kinase; PFN, profilin; PIP, phosphatidylinositol phosphate; POTEE, prostate, ovary, testis-expressed (POTE) ankyrin domain family member E; POTEF, POTE ankyrin domain family member F; ROCK, Rho-associated protein kinase; TGF, transforming growth factor; VCL, vinculin. Panel B adapted with permission from Kanehisa Laboratories.
Paper: Hyaluronidase-2 Regulates RhoA Signaling, Myofibroblast Contractility, and Other Key Profibrotic Myofibroblast Functions. Adam C. Midgley, et al. Am J Pathol. 2020 Jun;190(6):1236-1255. PMC7254050, F5
Pathway figure: Proteins co-associated with hyaluronidase (HYAL)-2 have roles in actin organization and contraction function
